Causal activity model. Organism: Homo sapiens.

1. ubiquitin ligase complex scaffold activity, enabled by CUL5 [PMID 33268465]
   occurs in: cytoplasm [PMID 33999101]
   part of: protein ubiquitination (part of positive regulation of cell migration) [PMID 35293963]
   directly positively regulates (+) step 2 (RAB40B ubiquitin-like ligase-substrate adaptor activity)
2. ubiquitin-like ligase-substrate adaptor activity, enabled by RAB40B [PMID 35293963]
   input: RAP2A [PMID 35293963]
   occurs in: lamellipodium membrane [PMID 35293963]
   part of: protein ubiquitination (part of positive regulation of cell migration) [PMID 35293963]
   provides input for step 3 (RNF7 ubiquitin protein ligase activity)
3. ubiquitin protein ligase activity, enabled by RNF7 [PMID 16874460]
   input: RAP2A [PMID 35293963]
   occurs in: cytoplasm [PMID 16874460]
   part of: protein ubiquitination (part of positive regulation of cell migration) [PMID 35293963]
   directly positively regulates (+) step 4 (RAP2A G protein activity)
4. G protein activity, enabled by RAP2A [PMID 35293963]
   occurs in: lamellipodium membrane [PMID 35293963]
   part of: positive regulation of cell migration [PMID 35293963]

Gene products: CUL5, RAB40B, RAP2A, RNF7

Model: The ECS(RAB40B) complex mediates ubiquitination and degradation of RAP2A during cell migration (Human)